Cell Envelope Biosynthesis in Escherichia coli O157:H7 str. Sakai
Subsystem of iECs_1301, a genome-scale metabolic model of Escherichia coli O157:H7 str. Sakai. It holds 132 reactions and 49 genes.

1. 3-oxoacyl-[acyl-carrier-protein] reductase (n-C4:0), EC 1.1.1.100
   Acetoacetyl-ACP + H+ + Nicotinamide adenine dinucleotide phosphate - reduced <=> (3R)-3-Hydroxyacyl-[acyl-carrier protein] + Nicotinamide adenine dinucleotide phosphate  (cytosol)
   Genes: ECs1471

2. 3-hydroxyacyl-[acyl-carrier-protein] dehydratase (n-C4:0), EC 4.2.1.58
   (3R)-3-Hydroxyacyl-[acyl-carrier protein] => But-2-enoyl-[acyl-carrier protein] + H2O  (cytosol)
   Genes: ECs1038 or ECs0182

3. Enoyl-[acyl-carrier-protein] reductase (NADH) (n-C4:0), EC 2.3.1.-
   But-2-enoyl-[acyl-carrier protein] + H+ + Nicotinamide adenine dinucleotide - reduced => Butyryl-ACP (n-C4:0ACP) + Nicotinamide adenine dinucleotide  (cytosol)
   Genes: ECs1861

4. 3-oxoacyl-[acyl-carrier-protein] synthase (n-C6:0), EC 2.3.1.86
   Butyryl-ACP (n-C4:0ACP) + H+ + Malonyl-[acyl-carrier protein] => 3-Oxohexanoyl-[acyl-carrier protein] + Acyl carrier protein + CO2  (cytosol)
   Genes: ECs1473 or ECs3207

5. 3-oxoacyl-[acyl-carrier-protein] reductase (n-C6:0), EC 2.3.1.86, 2.3.1.-, 2.3.1.85, 1.1.1.100
   3-Oxohexanoyl-[acyl-carrier protein] + H+ + Nicotinamide adenine dinucleotide phosphate - reduced <=> (R)-3-Hydroxyhexanoyl-[acyl-carrier protein] + Nicotinamide adenine dinucleotide phosphate  (cytosol)
   Genes: ECs1471

6. 3-hydroxyacyl-[acyl-carrier-protein] dehydratase (n-C6:0), EC 2.3.1.85, 4.2.1.58, 2.3.1.86, 4.2.1.59, 2.3.1.-
   (R)-3-Hydroxyhexanoyl-[acyl-carrier protein] => H2O + Trans-Hex-2-enoyl-[acyl-carrier protein]  (cytosol)
   Genes: ECs1038 or ECs0182

7. Enoyl-[acyl-carrier-protein] reductase (NADH) (n-C6:0), EC 2.3.1.-
   H+ + Nicotinamide adenine dinucleotide - reduced + Trans-Hex-2-enoyl-[acyl-carrier protein] => Hexanoyl-ACP (n-C6:0ACP) + Nicotinamide adenine dinucleotide  (cytosol)
   Genes: ECs1861

8. 3-oxoacyl-[acyl-carrier-protein] synthase (n-C8:0), EC 2.3.1.86
   H+ + Hexanoyl-ACP (n-C6:0ACP) + Malonyl-[acyl-carrier protein] => 3-Oxooctanoyl-[acyl-carrier protein] + Acyl carrier protein + CO2  (cytosol)
   Genes: ECs3207 or ECs1473

9. 3-oxoacyl-[acyl-carrier-protein] reductase (n-C8:0), EC 2.3.1.86, 2.3.1.-, 2.3.1.85, 1.1.1.100
   3-Oxooctanoyl-[acyl-carrier protein] + H+ + Nicotinamide adenine dinucleotide phosphate - reduced <=> (R)-3-Hydroxyoctanoyl-[acyl-carrier protein] + Nicotinamide adenine dinucleotide phosphate  (cytosol)
   Genes: ECs1471

10. 3-hydroxyacyl-[acyl-carrier-protein] dehydratase (n-C8:0), EC 2.3.1.85, 4.2.1.58, 2.3.1.86, 4.2.1.61, 4.2.1.59, 2.3.1.-
   (R)-3-Hydroxyoctanoyl-[acyl-carrier protein] => H2O + Trans-Oct-2-enoyl-[acyl-carrier protein]  (cytosol)
   Genes: ECs1038 or ECs0182

11. Enoyl-[acyl-carrier-protein] reductase (NADH) (n-C8:0), EC 2.3.1.-
   H+ + Nicotinamide adenine dinucleotide - reduced + Trans-Oct-2-enoyl-[acyl-carrier protein] => Nicotinamide adenine dinucleotide + Octanoyl-ACP (n-C8:0ACP)  (cytosol)
   Genes: ECs1861

12. 3-oxoacyl-[acyl-carrier-protein] synthase (n-C10:0), EC 2.3.1.86
   H+ + Malonyl-[acyl-carrier protein] + Octanoyl-ACP (n-C8:0ACP) => 3-Oxodecanoyl-[acyl-carrier protein] + Acyl carrier protein + CO2  (cytosol)
   Genes: ECs3207 or ECs1473

13. 3-oxoacyl-[acyl-carrier-protein] reductase (n-C10:0), EC 2.3.1.86, 2.3.1.-, 2.3.1.85, 1.1.1.100
   3-Oxodecanoyl-[acyl-carrier protein] + H+ + Nicotinamide adenine dinucleotide phosphate - reduced <=> (R)-3-Hydroxydecanoyl-[acyl-carrier protein] + Nicotinamide adenine dinucleotide phosphate  (cytosol)
   Genes: ECs1471

14. 3-hydroxyacyl-[acyl-carrier-protein] dehydratase (n-C10:0), EC 2.3.1.85, 4.2.1.58, 4.2.1.60, 2.3.1.86, 4.2.1.61, 4.2.1.59, 2.3.1.-
   (R)-3-Hydroxydecanoyl-[acyl-carrier protein] => H2O + Trans-Dec-2-enoyl-[acyl-carrier protein]  (cytosol)
   Genes: ECs1038 or ECs0182

15. Enoyl-[acyl-carrier-protein] reductase (NADH) (n-C10:0), EC 2.3.1.-
   H+ + Nicotinamide adenine dinucleotide - reduced + Trans-Dec-2-enoyl-[acyl-carrier protein] => Decanoyl-ACP (n-C10:0ACP) + Nicotinamide adenine dinucleotide  (cytosol)
   Genes: ECs1861

16. 3-oxoacyl-[acyl-carrier-protein] synthase (n-C12:0), EC 2.3.1.86
   Decanoyl-ACP (n-C10:0ACP) + H+ + Malonyl-[acyl-carrier protein] => 3-Oxododecanoyl-[acyl-carrier protein] + Acyl carrier protein + CO2  (cytosol)
   Genes: ECs1473 or ECs3207

17. 3-oxoacyl-[acyl-carrier-protein] reductase (n-C12:0), EC 2.3.1.86, 2.3.1.-, 2.3.1.85, 1.1.1.100
   3-Oxododecanoyl-[acyl-carrier protein] + H+ + Nicotinamide adenine dinucleotide phosphate - reduced <=> (R)-3-Hydroxydodecanoyl-[acyl-carrier protein] + Nicotinamide adenine dinucleotide phosphate  (cytosol)
   Genes: ECs1471

18. 3-hydroxyacyl-[acyl-carrier-protein] dehydratase (n-C12:0), EC 2.3.1.85, 4.2.1.58, 4.2.1.60, 2.3.1.86, 4.2.1.61, 4.2.1.59, 2.3.1.-
   (R)-3-Hydroxydodecanoyl-[acyl-carrier protein] => H2O + Trans-Dodec-2-enoyl-[acyl-carrier protein]  (cytosol)
   Genes: ECs0182 or ECs1038

19. Enoyl-[acyl-carrier-protein] reductase (NADH) (n-C12:0), EC 2.3.1.-
   H+ + Nicotinamide adenine dinucleotide - reduced + Trans-Dodec-2-enoyl-[acyl-carrier protein] => Dodecanoyl-ACP (n-C12:0ACP) + Nicotinamide adenine dinucleotide  (cytosol)
   Genes: ECs1861

20. 3-oxoacyl-[acyl-carrier-protein] synthase (n-C14:0), EC 2.3.1.86
   Dodecanoyl-ACP (n-C12:0ACP) + H+ + Malonyl-[acyl-carrier protein] => 3-Oxotetradecanoyl-[acyl-carrier protein] + Acyl carrier protein + CO2  (cytosol)
   Genes: ECs3207 or ECs1473

21. 3-oxoacyl-[acyl-carrier-protein] reductase (n-C14:0), EC 2.3.1.86, 2.3.1.-, 2.3.1.85, 1.1.1.100
   3-Oxotetradecanoyl-[acyl-carrier protein] + H+ + Nicotinamide adenine dinucleotide phosphate - reduced <=> (R)-3-Hydroxytetradecanoyl-[acyl-carrier protein] + Nicotinamide adenine dinucleotide phosphate  (cytosol)
   Genes: ECs1471

22. 3-hydroxyacyl-[acyl-carrier-protein] dehydratase (n-C14:0), EC 2.3.1.85, 2.3.1.86, 4.2.1.61, 4.2.1.59, 2.3.1.-
   (R)-3-Hydroxytetradecanoyl-[acyl-carrier protein] => H2O + Trans-Tetradec-2-enoyl-[acyl-carrier protein]  (cytosol)
   Genes: ECs1038 or ECs0182

23. Enoyl-[acyl-carrier-protein] reductase (NADH) (n-C14:0), EC 2.3.1.-
   H+ + Nicotinamide adenine dinucleotide - reduced + Trans-Tetradec-2-enoyl-[acyl-carrier protein] => Myristoyl-ACP (n-C14:0ACP) + Nicotinamide adenine dinucleotide  (cytosol)
   Genes: ECs1861

24. 3-oxoacyl-[acyl-carrier-protein] synthase (n-C16:0), EC 2.3.1.86
   H+ + Malonyl-[acyl-carrier protein] + Myristoyl-ACP (n-C14:0ACP) => 3-Oxohexadecanoyl-[acyl-carrier protein] + Acyl carrier protein + CO2  (cytosol)
   Genes: ECs3207 or ECs1473

25. 3-oxoacyl-[acyl-carrier-protein] reductase (n-C16:0), EC 2.3.1.86, 2.3.1.-, 2.3.1.85, 1.1.1.100
   3-Oxohexadecanoyl-[acyl-carrier protein] + H+ + Nicotinamide adenine dinucleotide phosphate - reduced <=> R-3-hydroxypalmitoyl-[acyl-carrier protein] + Nicotinamide adenine dinucleotide phosphate  (cytosol)
   Genes: ECs1471

26. 3-hydroxyacyl-[acyl-carrier-protein] dehydratase (n-C16:0), EC 2.3.1.85, 2.3.1.86, 4.2.1.61, 4.2.1.59, 2.3.1.-
   R-3-hydroxypalmitoyl-[acyl-carrier protein] => H2O + Trans-Hexadec-2-enoyl-[acyl-carrier protein]  (cytosol)
   Genes: ECs1038 or ECs0182

27. Enoyl-[acyl-carrier-protein] reductase (NADH) (n-C16:0), EC 1.3.1.9
   H+ + Nicotinamide adenine dinucleotide - reduced + Trans-Hexadec-2-enoyl-[acyl-carrier protein] => Nicotinamide adenine dinucleotide + Palmitoyl-ACP (n-C16:0ACP)  (cytosol)
   Genes: ECs1861

28. 3-oxoacyl-[acyl-carrier-protein] synthase (n-C18:0), EC 2.3.1.41
   H+ + Malonyl-[acyl-carrier protein] + Palmitoyl-ACP (n-C16:0ACP) => 3-Oxooctadecanoyl-[acyl-carrier protein] + Acyl carrier protein + CO2  (cytosol)
   Genes: ECs1473 or ECs3207

29. 3-oxoacyl-[acyl-carrier-protein] reductase (n-C18:0), EC 1.1.1.100
   3-Oxooctadecanoyl-[acyl-carrier protein] + H+ + Nicotinamide adenine dinucleotide phosphate - reduced <=> (R)-3-Hydroxyoctadecanoyl-[acyl-carrier protein] + Nicotinamide adenine dinucleotide phosphate  (cytosol)
   Genes: ECs1471

30. 3-hydroxyacyl-[acyl-carrier-protein] dehydratase (n-C18:0), EC 4.2.1.61, 4.2.1.-, 2.3.1.-
   (R)-3-Hydroxyoctadecanoyl-[acyl-carrier protein] => H2O + Trans-octadec-2-enoyl-[acyl-carrier protein]  (cytosol)
   Genes: ECs1038 or ECs0182

31. Enoyl-[acyl-carrier-protein] reductase (NADH) (n-C18:0), EC 1.3.1.9
   H+ + Nicotinamide adenine dinucleotide - reduced + Trans-octadec-2-enoyl-[acyl-carrier protein] => Nicotinamide adenine dinucleotide + Octadecanoyl-ACP (n-C18:0ACP)  (cytosol)
   Genes: ECs1861

32. Enoyl-[acyl-carrier-protein] reductase (NADPH) (n-C18:0), EC 1.3.1.10
   H+ + Nicotinamide adenine dinucleotide phosphate - reduced + Trans-octadec-2-enoyl-[acyl-carrier protein] => Nicotinamide adenine dinucleotide phosphate + Octadecanoyl-ACP (n-C18:0ACP)  (cytosol)
   Genes: ECs1861

33. Acyl-[acyl-carrier-protein] synthetase (n-C14:0), EC 6.2.1.20
   Acyl carrier protein + ATP + Tetradecanoate (n-C14:0) => AMP + Myristoyl-ACP (n-C14:0ACP) + Diphosphate  (cytosol)
   Genes: ECs3693 and ECs1472

34. Fatty-acyl-ACP hydrolase, EC 3.1.2.14
   H2O + Myristoyl-ACP (n-C14:0ACP) => Acyl carrier protein + H+ + Tetradecanoate (n-C14:0)  (cytosol)
   Genes: ECs0455

35. Acyl-[acyl-carrier-protein] synthetase  (n-C14:1), EC 6.2.1.20
   Acyl carrier protein + ATP + Tetradecenoate (n-C14:1) => AMP + Diphosphate + Cis-tetradec-7-enoyl-[acyl-carrier protein] (n-C14:1)  (cytosol)
   Genes: ECs3693 and ECs1472

36. 3-oxoacyl-[acyl-carrier-protein] synthase (n-C16:1), EC 2.3.1.41
   H+ + Malonyl-[acyl-carrier protein] + Cis-tetradec-7-enoyl-[acyl-carrier protein] (n-C14:1) => 3-oxo-cis-palm-9-eoyl-[acyl-carrier protein] + Acyl carrier protein + CO2  (cytosol)
   Genes: ECs3207

37. 3-oxoacyl-[acyl-carrier-protein] reductase (n-C16:1), EC 1.1.1.100
   3-oxo-cis-palm-9-eoyl-[acyl-carrier protein] + H+ + Nicotinamide adenine dinucleotide phosphate - reduced => (R)-3-hydroxy-cis-palm-9-eoyl-[acyl-carrier protein] + Nicotinamide adenine dinucleotide phosphate  (cytosol)
   Genes: ECs1471

38. 3-hydroxyacyl-[acyl-carrier-protein] dehydratase (n-C16:1), EC 4.2.1.61
   (R)-3-hydroxy-cis-palm-9-eoyl-[acyl-carrier protein] => H2O + Trans-3-cis-9-palmitoleoyl-[acyl-carrier protein]  (cytosol)
   Genes: ECs0182 or ECs1038

39. Enoyl-[acyl-carrier-protein] reductase (NADH) (n-C16:1), EC 1.3.1.9
   H+ + Nicotinamide adenine dinucleotide - reduced + Trans-3-cis-9-palmitoleoyl-[acyl-carrier protein] => Cis-hexadec-9-enoyl-[acyl-carrier protein] (n-C16:1) + Nicotinamide adenine dinucleotide  (cytosol)
   Genes: ECs1861

40. 3-oxoacyl-[acyl-carrier-protein] synthase (n-C18:1), EC 2.3.1.179
   H+ + Cis-hexadec-9-enoyl-[acyl-carrier protein] (n-C16:1) + Malonyl-[acyl-carrier protein] => 3-oxo-cis-vacc-11-enoyl-[acyl-carrier protein] + Acyl carrier protein + CO2  (cytosol)
   Genes: ECs1473

41. 3-oxoacyl-[acyl-carrier-protein] reductase (n-C18:1), EC 1.1.1.100
   3-oxo-cis-vacc-11-enoyl-[acyl-carrier protein] + H+ + Nicotinamide adenine dinucleotide phosphate - reduced => (R)-3-hydroxy-cis-vacc-11-enoyl-[acyl-carrier protein] + Nicotinamide adenine dinucleotide phosphate  (cytosol)
   Genes: ECs1471

42. 3-hydroxyacyl-[acyl-carrier-protein] dehydratase (n-C18:1), EC 4.2.1.61
   (R)-3-hydroxy-cis-vacc-11-enoyl-[acyl-carrier protein] => H2O + Trans-3-cis-11-vacceoyl-[acyl-carrier protein]  (cytosol)
   Genes: ECs1038 or ECs0182

43. Enoyl-[acyl-carrier-protein] reductase (NADH) (n-C18:1), EC 1.3.1.9
   H+ + Nicotinamide adenine dinucleotide - reduced + Trans-3-cis-11-vacceoyl-[acyl-carrier protein] => Nicotinamide adenine dinucleotide + Cis-octadec-11-enoyl-[acyl-carrier protein] (n-C18:1)  (cytosol)
   Genes: ECs1861

44. Enoyl-[acyl-carrier-protein] reductase (NADPH) (n-C18:1), EC 1.3.1.10
   H+ + Nicotinamide adenine dinucleotide phosphate - reduced + Trans-3-cis-11-vacceoyl-[acyl-carrier protein] => Nicotinamide adenine dinucleotide phosphate + Cis-octadec-11-enoyl-[acyl-carrier protein] (n-C18:1)  (cytosol)
   Genes: ECs1861

45. Acyl-[acyl-carrier-protein] synthetase  (n-C16:0), EC 6.2.1.20
   Acyl carrier protein + ATP + Hexadecanoate (n-C16:0) => AMP + Palmitoyl-ACP (n-C16:0ACP) + Diphosphate  (cytosol)
   Genes: ECs3693 and ECs1472

46. Fatty-acyl-ACP hydrolase, EC 3.1.2.14
   H2O + Palmitoyl-ACP (n-C16:0ACP) => Acyl carrier protein + H+ + Hexadecanoate (n-C16:0)  (cytosol)
   Genes: ECs0455

47. Acyl-[acyl-carrier-protein] synthetase  (n-C16:1)
   Acyl carrier protein + ATP + Hexadecenoate (n-C16:1) => AMP + Cis-hexadec-9-enoyl-[acyl-carrier protein] (n-C16:1) + Diphosphate  (cytosol)
   Genes: ECs3693 and ECs1472

48. Fatty-acyl-ACP hydrolase, EC 3.1.2.14
   H2O + Cis-hexadec-9-enoyl-[acyl-carrier protein] (n-C16:1) => Acyl carrier protein + H+ + Hexadecenoate (n-C16:1)  (cytosol)
   Genes: ECs0455

49. Acyl-[acyl-carrier-protein] synthetase  (n-C18:1)
   Acyl carrier protein + ATP + Octadecenoate (n-C18:1) => AMP + Cis-octadec-11-enoyl-[acyl-carrier protein] (n-C18:1) + Diphosphate  (cytosol)
   Genes: ECs3693 and ECs1472

50. Acyl-[acyl-carrier-protein] synthetase  (n-C18:0), EC 6.2.1.20
   Acyl carrier protein + ATP + Octadecanoate (n-C18:0) => AMP + Octadecanoyl-ACP (n-C18:0ACP) + Diphosphate  (cytosol)
   Genes: ECs3693 and ECs1472

51. Acyl-[acyl-carrier-protein] synthetase  (n-C12:0), EC 6.2.1.
   Acyl carrier protein + ATP + Dodecanoate (n-C12:0) => AMP + Dodecanoyl-ACP (n-C12:0ACP) + Diphosphate  (cytosol)
   Genes: ECs3693 and ECs1472

52. Fatty-acyl-ACP hydrolase, EC 3.1.2.21
   Dodecanoyl-ACP (n-C12:0ACP) + H2O => Acyl carrier protein + Dodecanoate (n-C12:0) + H+  (cytosol)
   Genes: ECs0455

53. Acyl-[acyl-carrier-protein] synthetase  (n-C10:0), EC 6.2.1.20
   Acyl carrier protein + ATP + Decanoate (n-C10:0) => AMP + Decanoyl-ACP (n-C10:0ACP) + Diphosphate  (cytosol)
   Genes: ECs3693 and ECs1472

54. Fatty-acyl-ACP hydrolase, EC 3.1.2.21
   Decanoyl-ACP (n-C10:0ACP) + H2O => Acyl carrier protein + Decanoate (n-C10:0) + H+  (cytosol)
   Genes: ECs0455

55. Acyl-[acyl-carrier-protein] synthetase  (n-C8:0), EC 6.2.1.
   Acyl carrier protein + ATP + Octanoate (n-C8:0) => AMP + Octanoyl-ACP (n-C8:0ACP) + Diphosphate  (cytosol)
   Genes: ECs3693 and ECs1472

56. Fatty-acyl-ACP hydrolase, EC 3.1.2.21
   H2O + Octanoyl-ACP (n-C8:0ACP) => Acyl carrier protein + H+ + Octanoate (n-C8:0)  (cytosol)
   Genes: ECs0455

57. Enoyl-[acyl-carrier-protein] reductase (NADPH) (n-C16:1), EC 1.3.1.10
   H+ + Nicotinamide adenine dinucleotide phosphate - reduced + Trans-3-cis-9-palmitoleoyl-[acyl-carrier protein] => Cis-hexadec-9-enoyl-[acyl-carrier protein] (n-C16:1) + Nicotinamide adenine dinucleotide phosphate  (cytosol)
   Genes: ECs1861

58. Fatty-acyl-ACP hydrolase, EC 3.1.2.14
   H2O + Cis-tetradec-7-enoyl-[acyl-carrier protein] (n-C14:1) => Acyl carrier protein + H+ + Tetradecenoate (n-C14:1)  (cytosol)
   Genes: ECs0455

59. Enoyl-[acyl-carrier-protein] reductase (NADPH) (n-C16:0), EC 1.3.1.10
   H+ + Nicotinamide adenine dinucleotide phosphate - reduced + Trans-Hexadec-2-enoyl-[acyl-carrier protein] => Nicotinamide adenine dinucleotide phosphate + Palmitoyl-ACP (n-C16:0ACP)  (cytosol)
   Genes: ECs1861

60. Enoyl-[acyl-carrier-protein] reductase (NADPH) (n-C14:0), EC 2.3.1.86
   H+ + Nicotinamide adenine dinucleotide phosphate - reduced + Trans-Tetradec-2-enoyl-[acyl-carrier protein] => Myristoyl-ACP (n-C14:0ACP) + Nicotinamide adenine dinucleotide phosphate  (cytosol)
   Genes: ECs1861

61. Enoyl-[acyl-carrier-protein] reductase (NADPH) (n-C12:0), EC 2.3.1.86
   H+ + Nicotinamide adenine dinucleotide phosphate - reduced + Trans-Dodec-2-enoyl-[acyl-carrier protein] => Dodecanoyl-ACP (n-C12:0ACP) + Nicotinamide adenine dinucleotide phosphate  (cytosol)
   Genes: ECs1861

62. Enoyl-[acyl-carrier-protein] reductase (NADPH) (n-C10:0), EC 2.3.1.86
   H+ + Nicotinamide adenine dinucleotide phosphate - reduced + Trans-Dec-2-enoyl-[acyl-carrier protein] => Decanoyl-ACP (n-C10:0ACP) + Nicotinamide adenine dinucleotide phosphate  (cytosol)
   Genes: ECs1861

63. Trans-2-decenoyl-ACP isomerase
   Trans-Dec-2-enoyl-[acyl-carrier protein] <=> Cis-dec-3-enoyl-[acyl-carrier protein] (n-C10:1)  (cytosol)
   Genes: ECs1038

64. 3-oxoacyl-[acyl-carrier-protein] synthase (n-C12:1), EC 2.3.1.41
   Cis-dec-3-enoyl-[acyl-carrier protein] (n-C10:1) + H+ + Malonyl-[acyl-carrier protein] => 3-oxo-cis-dodec-5-enoyl-[acyl-carrier protein] + Acyl carrier protein + CO2  (cytosol)
   Genes: ECs3207

65. 3-oxoacyl-[acyl-carrier-protein] reductase (n-C12:1), EC 1.1.1.100
   3-oxo-cis-dodec-5-enoyl-[acyl-carrier protein] + H+ + Nicotinamide adenine dinucleotide phosphate - reduced => (R)-3-hydroxy-cis-dodec-5-enoyl-[acyl-carrier protein] + Nicotinamide adenine dinucleotide phosphate  (cytosol)
   Genes: ECs1471

66. 3-hydroxyacyl-[acyl-carrier-protein] dehydratase (n-C12:1), EC 4.2.1.61
   (R)-3-hydroxy-cis-dodec-5-enoyl-[acyl-carrier protein] => H2O + Trans-3-cis-5-dodecenoyl-[acyl-carrier protein]  (cytosol)
   Genes: ECs0182 or ECs1038

67. Enoyl-[acyl-carrier-protein] reductase (NADH) (n-C12:1), EC 1.3.1.9
   H+ + Nicotinamide adenine dinucleotide - reduced + Trans-3-cis-5-dodecenoyl-[acyl-carrier protein] => Cis-dodec-5-enoyl-[acyl-carrier protein] (n-C12:1) + Nicotinamide adenine dinucleotide  (cytosol)
   Genes: ECs1861

68. 3-oxoacyl-[acyl-carrier-protein] synthase (n-C14:1), EC 2.3.1.41
   Cis-dodec-5-enoyl-[acyl-carrier protein] (n-C12:1) + H+ + Malonyl-[acyl-carrier protein] => 3-oxo-cis-myristol-7-eoyl-[acyl-carrier protein] + Acyl carrier protein + CO2  (cytosol)
   Genes: ECs3207

69. 3-oxoacyl-[acyl-carrier-protein] reductase (n-C14:1), EC 1.1.1.100
   3-oxo-cis-myristol-7-eoyl-[acyl-carrier protein] + H+ + Nicotinamide adenine dinucleotide phosphate - reduced => (R)-3-hydroxy-cis-myristol-7-eoyl-[acyl-carrier protein] + Nicotinamide adenine dinucleotide phosphate  (cytosol)
   Genes: ECs1471

70. 3-hydroxyacyl-[acyl-carrier-protein] dehydratase (n-C14:1), EC 4.2.1.61
   (R)-3-hydroxy-cis-myristol-7-eoyl-[acyl-carrier protein] => H2O + Trans-3-cis-7-myristoleoyl-[acyl-carrier protein]  (cytosol)
   Genes: ECs1038 or ECs0182

71. Enoyl-[acyl-carrier-protein] reductase (NADH) (n-C14:1), EC 1.3.1.9
   H+ + Nicotinamide adenine dinucleotide - reduced + Trans-3-cis-7-myristoleoyl-[acyl-carrier protein] => Nicotinamide adenine dinucleotide + Cis-tetradec-7-enoyl-[acyl-carrier protein] (n-C14:1)  (cytosol)
   Genes: ECs1861

72. Enoyl-[acyl-carrier-protein] reductase (NADPH) (n-C14:1), EC 1.3.1.10
   H+ + Nicotinamide adenine dinucleotide phosphate - reduced + Trans-3-cis-7-myristoleoyl-[acyl-carrier protein] => Nicotinamide adenine dinucleotide phosphate + Cis-tetradec-7-enoyl-[acyl-carrier protein] (n-C14:1)  (cytosol)
   Genes: ECs1861

73. Enoyl-[acyl-carrier-protein] reductase (NADPH) (n-C12:1), EC 1.3.1.10
   H+ + Nicotinamide adenine dinucleotide phosphate - reduced + Trans-3-cis-5-dodecenoyl-[acyl-carrier protein] => Cis-dodec-5-enoyl-[acyl-carrier protein] (n-C12:1) + Nicotinamide adenine dinucleotide phosphate  (cytosol)
   Genes: ECs1861

74. Enoyl-[acyl-carrier-protein] reductase (NADPH) (n-C8:0), EC 2.3.1.86
   H+ + Nicotinamide adenine dinucleotide phosphate - reduced + Trans-Oct-2-enoyl-[acyl-carrier protein] => Nicotinamide adenine dinucleotide phosphate + Octanoyl-ACP (n-C8:0ACP)  (cytosol)
   Genes: ECs1861

75. Enoyl-[acyl-carrier-protein] reductase (NADPH) (n-C6:0), EC 2.3.1.86
   H+ + Nicotinamide adenine dinucleotide phosphate - reduced + Trans-Hex-2-enoyl-[acyl-carrier protein] => Hexanoyl-ACP (n-C6:0ACP) + Nicotinamide adenine dinucleotide phosphate  (cytosol)
   Genes: ECs1861

76. Enoyl-[acyl-carrier-protein] reductase (NADPH) (n-C4:0), EC 2.3.1.86
   But-2-enoyl-[acyl-carrier protein] + H+ + Nicotinamide adenine dinucleotide phosphate - reduced => Butyryl-ACP (n-C4:0ACP) + Nicotinamide adenine dinucleotide phosphate  (cytosol)
   Genes: ECs1861

77. D-alanine-D-alanine ligase (reversible), EC 6.3.2.4
   2 D-Alanine + ATP <=> ADP + D-Alanyl-D-alanine + H+ + Phosphate  (cytosol)
   Genes: ECs0431 or ECs0096

78. UDP-N-acetylmuramoyl-L-alanyl-D-glutamyl-meso-2,6-diaminopimeloyl-D-alanyl-D-alanine synthetase, EC 6.3.2.10
   D-Alanyl-D-alanine + ATP + UDP-N-acetylmuramoyl-L-alanyl-D-gamma-glutamyl-meso-2,6-diaminopimelate => ADP + H+ + Phosphate + UDP-N-acetylmuramoyl-L-alanyl-D-glutamyl-meso-2,6-diaminopimeloyl-D-alanyl-D-alanine  (cytosol)
   Genes: ECs0090

79. Phospho-N-acetylmuramoyl-pentapeptide-transferase (meso-2,6-diaminopimelate), EC 2.7.8.13
   Undecaprenyl phosphate + UDP-N-acetylmuramoyl-L-alanyl-D-glutamyl-meso-2,6-diaminopimeloyl-D-alanyl-D-alanine => Undecaprenyl-diphospho-N-acetylmuramoyl-L-alanyl-D-glutamyl-meso-2,6-diaminopimeloyl-D-alanyl-D-alanine + UMP  (cytosol)
   Genes: ECs0091

80. UDP-N-acetylglucosamine-N-acetylmuramyl-(pentapeptide)pyrophosphoryl-undecaprenol N-acetylglucosamine transferase, EC 2.4.1.227
   UDP-N-acetyl-D-glucosamine + Undecaprenyl-diphospho-N-acetylmuramoyl-L-alanyl-D-glutamyl-meso-2,6-diaminopimeloyl-D-alanyl-D-alanine => H+ + Undecaprenyl-diphospho-N-acetylmuramoyl-(N-acetylglucosamine)-L-ala-D-glu-meso-2,6-diaminopimeloyl-D-ala-D-ala + UDP  (cytosol)
   Genes: ECs0094

81. Ethanolamine ammonia-lyase, EC 4.3.1.7
   Ethanolamine => Acetaldehyde + Ammonium  (cytosol)
   Genes: ECs3311 and ECs3312

82. Glucosamine-1-phosphate N-acetyltransferase, EC 2.3.1.4, 2.3.1.157
   Acetyl-CoA + D-Glucosamine 1-phosphate => N-Acetyl-D-glucosamine 1-phosphate + Coenzyme A + H+  (cytosol)
   Genes: ECs4672

83. UDP-N-acetylglucosamine diphosphorylase, EC 2.7.7.23
   N-Acetyl-D-glucosamine 1-phosphate + H+ + UTP => Diphosphate + UDP-N-acetyl-D-glucosamine  (cytosol)
   Genes: ECs4672

84. UDP-N-acetylglucosamine:undecaprenylphosphate N-acetylglucosamine -1-phosphate transferase
   UDP-N-acetyl-D-glucosamine + Undecaprenyl phosphate => UMP + Undecaprenyl diphospho N-acetyl-glucosamine  (cytosol)
   Genes: ECs4717

85. UDP-N-acetyl-D-mannosaminuronic acid transferase, EC 2.4.1.180
   UDP-N-acetyl-D-mannosaminouronate + Undecaprenyl diphospho N-acetyl-glucosamine => H+ + UDP + Undecaprenyl-diphospho-N-acetylglucosamine-N-acetylmannosaminuronate  (cytosol)
   Genes: ECs4728

86. DTDP-N-4-acetamido-4,6-dideoxy-D-galactose transferase, EC 2.4.1.325
   DTDP-4-acetamido-4,6-dideoxy-D-galactose + Undecaprenyl-diphospho-N-acetylglucosamine-N-acetylmannosaminuronate => DTDP + H+ + Undecaprenyl-diphospho N-acetylglucosamine-N-acetylmannosaminuronate-N-acetamido-4,6-dideoxy-D-galactose  (cytosol)
   Genes: ECs4726

87. UDP-N-acetylglucosamine 2-epimerase, EC 5.1.3.14
   UDP-N-acetyl-D-glucosamine <=> UDP-N-acetyl-D-mannosamine  (cytosol)
   Genes: ECs4719

88. UDP-N-acetyl-D-mannosamine oxidoreductase, EC 1.1.1.336
   H2O + 2 Nicotinamide adenine dinucleotide + UDP-N-acetyl-D-mannosamine => 3 H+ + 2 Nicotinamide adenine dinucleotide - reduced + UDP-N-acetyl-D-mannosaminouronate  (cytosol)
   Genes: ECs4720

89. UDP-N-acetylglucosamine 1-carboxyvinyltransferase, EC 2.5.1.7
   Phosphoenolpyruvate + UDP-N-acetyl-D-glucosamine => Phosphate + UDP-N-acetyl-3-O-(1-carboxyvinyl)-D-glucosamine  (cytosol)
   Genes: ECs4068

90. UDP-N-acetylenolpyruvoylglucosamine reductase, EC 1.3.1.98
   H+ + Nicotinamide adenine dinucleotide phosphate - reduced + UDP-N-acetyl-3-O-(1-carboxyvinyl)-D-glucosamine => Nicotinamide adenine dinucleotide phosphate + UDP-N-acetylmuramate  (cytosol)
   Genes: ECs4899

91. UDP-N-acetylmuramoyl-L-alanine synthetase, EC 6.3.2.8
   L-Alanine + ATP + UDP-N-acetylmuramate => ADP + H+ + Phosphate + UDP-N-acetylmuramoyl-L-alanine  (cytosol)
   Genes: ECs0095

92. UDP-N-acetylmuramoyl-L-alanyl-D-glutamate synthetase, EC 6.3.2.9
   ATP + D-Glutamate + UDP-N-acetylmuramoyl-L-alanine => ADP + H+ + Phosphate + UDP-N-acetylmuramoyl-L-alanyl-D-glutamate  (cytosol)
   Genes: ECs0092

93. UDP-N-acetylmuramoyl-L-alanyl-D-glutamyl-meso-2,6-diaminopimelate synthetase, EC 6.3.2.13
   Meso-2,6-Diaminoheptanedioate + ATP + UDP-N-acetylmuramoyl-L-alanyl-D-glutamate => ADP + H+ + Phosphate + UDP-N-acetylmuramoyl-L-alanyl-D-gamma-glutamyl-meso-2,6-diaminopimelate  (cytosol)
   Genes: ECs0089

94. Glucose-1-phosphate thymidylyltransferase, EC 2.7.7.24
   DTTP + D-Glucose 1-phosphate + H+ => DTDPglucose + Diphosphate  (cytosol)
   Genes: ECs4722

95. DTDPglucose 4,6-dehydratase, EC 4.2.1.46
   DTDPglucose => DTDP-4-dehydro-6-deoxy-D-glucose + H2O  (cytosol)
   Genes: ECs4721

96. DTDP-4-amino-4,6-dideoxy-D-glucose transaminase, EC 2.6.1.59
   DTDP-4-dehydro-6-deoxy-D-glucose + L-Glutamate => 2-Oxoglutarate + DTDP-4-amino-4,6-dideoxy-D-galactose  (cytosol)
   Genes: ECs4724

97. DTDP-4-amino-4,6-dideoxy-D-glucose acetyltransferase, EC 2.3.1.210
   Acetyl-CoA + DTDP-4-amino-4,6-dideoxy-D-galactose => Coenzyme A + DTDP-4-acetamido-4,6-dideoxy-D-galactose + H+  (cytosol)
   Genes: ECs4723

98. UTP-glucose-1-phosphate uridylyltransferase (irreversible), EC 2.7.7.9, 2.7.7.64
   D-Glucose 1-phosphate + H+ + UTP => Diphosphate + UDPglucose  (cytosol)
   Genes: ECs1738

99. UDPglucose 6-dehydrogenase, EC 1.1.1.22
   H2O + 2 Nicotinamide adenine dinucleotide + UDPglucose => 3 H+ + 2 Nicotinamide adenine dinucleotide - reduced + UDP-D-glucuronate  (cytosol)
   Genes: ECs2829

100. Glutamine-fructose-6-phosphate transaminase, EC 2.6.1.16
   D-Fructose 6-phosphate + L-Glutamine => D-Glucosamine 6-phosphate + L-Glutamate  (cytosol)
   Genes: ECs4671

101. Phosphoglucosamine mutase, EC 5.4.2.10
   D-Glucosamine 1-phosphate <=> D-Glucosamine 6-phosphate  (cytosol)
   Genes: ECs4055

102. Glutamate racemase, EC 5.1.1.3
   D-Glutamate <=> L-Glutamate  (cytosol)
   Genes: ECs4898

103. Fatty-acid-CoA ligase (decanoate transport via vectoral Co-A coupling)
   ATP [cytosol] + Coenzyme A [cytosol] + Decanoate (n-C10:0) [periplasm] + H+ [periplasm] => AMP [cytosol] + Decanoyl-CoA (n-C10:0CoA) [cytosol] + H+ [cytosol] + Diphosphate [cytosol]
   Genes: ECs2514 or ECs2408

104. Fatty-acid-CoA thioesterase (decanoate), EC 3.1.2.2
   Decanoyl-CoA (n-C10:0CoA) + H2O => Coenzyme A + Decanoate (n-C10:0) + H+  (cytosol)
   Genes: ECs0506

105. Fatty-acid-CoA ligase (dodecanoate transport via vectoral Co-A coupling)
   ATP [cytosol] + Coenzyme A [cytosol] + Dodecanoate (n-C12:0) [periplasm] + H+ [periplasm] => AMP [cytosol] + Dodecanoyl-CoA (n-C12:0CoA) [cytosol] + H+ [cytosol] + Diphosphate [cytosol]
   Genes: ECs2408 or ECs2514

106. Fatty-acid-CoA thioesterase (dodecanoate), EC 3.1.2.2
   Dodecanoyl-CoA (n-C12:0CoA) + H2O => Coenzyme A + Dodecanoate (n-C12:0) + H+  (cytosol)
   Genes: ECs0506

107. Fatty-acid-CoA ligase (tetradecanoate transport via vectoral Co-A coupling)
   ATP [cytosol] + Coenzyme A [cytosol] + H+ [periplasm] + Tetradecanoate (n-C14:0) [periplasm] => AMP [cytosol] + H+ [cytosol] + Diphosphate [cytosol] + Tetradecanoyl-CoA (n-C14:0CoA) [cytosol]
   Genes: ECs2408 or ECs2514

108. Fatty-acid-CoA thioesterase (tetradecanoate), EC 3.1.2.2
   H2O + Tetradecanoyl-CoA (n-C14:0CoA) => Coenzyme A + H+ + Tetradecanoate (n-C14:0)  (cytosol)
   Genes: ECs0506

109. Fatty-acid-CoA ligase (tetradecenoate transport via vectoral Co-A coupling)
   ATP [cytosol] + Coenzyme A [cytosol] + H+ [periplasm] + Tetradecenoate (n-C14:1) [periplasm] => AMP [cytosol] + H+ [cytosol] + Diphosphate [cytosol] + Tetradecenoyl-CoA (n-C14:1CoA) [cytosol]
   Genes: ECs2408 or ECs2514

110. Fatty-acid-CoA thioesterase (tetradecenoate)
   H2O + Tetradecenoyl-CoA (n-C14:1CoA) => Coenzyme A + H+ + Tetradecenoate (n-C14:1)  (cytosol)
   Genes: ECs0506

111. Fatty-acid-CoA ligase (hexadecanoate transport via vectoral Co-A coupling)
   ATP [cytosol] + Coenzyme A [cytosol] + H+ [periplasm] + Hexadecanoate (n-C16:0) [periplasm] => AMP [cytosol] + H+ [cytosol] + Palmitoyl-CoA (n-C16:0CoA) [cytosol] + Diphosphate [cytosol]
   Genes: ECs2408 or ECs2514

112. Fatty-acid-CoA thioesterase (hexadecanoate), EC 3.1.2.22, 3.1.2.2
   H2O + Palmitoyl-CoA (n-C16:0CoA) => Coenzyme A + H+ + Hexadecanoate (n-C16:0)  (cytosol)
   Genes: ECs0506

113. Fatty-acid-CoA ligase (hexadecenoate transport via vectoral Co-A coupling)
   ATP [cytosol] + Coenzyme A [cytosol] + H+ [periplasm] + Hexadecenoate (n-C16:1) [periplasm] => AMP [cytosol] + H+ [cytosol] + Hexadecenoyl-CoA (n-C16:1CoA) [cytosol] + Diphosphate [cytosol]
   Genes: ECs2514 or ECs2408

114. Fatty-acid-CoA thioesterase (hexadecenoate)
   H2O + Hexadecenoyl-CoA (n-C16:1CoA) => Coenzyme A + H+ + Hexadecenoate (n-C16:1)  (cytosol)
   Genes: ECs0506

115. Fatty-acid-CoA ligase (octadecanoate transport via vectoral Co-A coupling)
   ATP [cytosol] + Coenzyme A [cytosol] + H+ [periplasm] + Octadecanoate (n-C18:0) [periplasm] => AMP [cytosol] + H+ [cytosol] + Diphosphate [cytosol] + Stearoyl-CoA (n-C18:0CoA) [cytosol]
   Genes: ECs2408 or ECs2514

116. Fatty-acid-CoA thioesterase (octadecanoate), EC 3.1.2.2
   H2O + Stearoyl-CoA (n-C18:0CoA) => Coenzyme A + H+ + Octadecanoate (n-C18:0)  (cytosol)
   Genes: ECs0506

117. Fatty-acid-CoA ligase (octadecenoate transport via vectoral Co-A coupling)
   ATP [cytosol] + Coenzyme A [cytosol] + H+ [periplasm] + Octadecenoate (n-C18:1) [periplasm] => AMP [cytosol] + H+ [cytosol] + Octadecenoyl-CoA (n-C18:1CoA) [cytosol] + Diphosphate [cytosol]
   Genes: ECs2514 or ECs2408

118. Fatty-acid-CoA thioesterase (octadecenoate)
   H2O + Octadecenoyl-CoA (n-C18:1CoA) => Coenzyme A + H+ + Octadecenoate (n-C18:1)  (cytosol)
   Genes: ECs0506

119. Fatty-acid-CoA ligase (hexanoate transport via vectoral Co-A coupling)
   ATP [cytosol] + Coenzyme A [cytosol] + H+ [periplasm] + Hexanoate (n-C6:0) [periplasm] => AMP [cytosol] + H+ [cytosol] + Hexanoyl-CoA (n-C6:0CoA) [cytosol] + Diphosphate [cytosol]
   Genes: ECs2514 or ECs2408

120. Fatty-acid-CoA thioesterase (hexanoate)
   H2O + Hexanoyl-CoA (n-C6:0CoA) => Coenzyme A + H+ + Hexanoate (n-C6:0)  (cytosol)
   Genes: ECs0506

121. Fatty-acid-CoA ligase (octanoate transport via vectoral Co-A coupling)
   ATP [cytosol] + Coenzyme A [cytosol] + H+ [periplasm] + Octanoate (n-C8:0) [periplasm] => AMP [cytosol] + H+ [cytosol] + Octanoyl-CoA (n-C8:0CoA) [cytosol] + Diphosphate [cytosol]
   Genes: ECs2514 or ECs2408

122. Fatty-acid-CoA thioesterase (octanoate)
   H2O + Octanoyl-CoA (n-C8:0CoA) => Coenzyme A + H+ + Octanoate (n-C8:0)  (cytosol)
   Genes: ECs0506

123. Myo-inositol 1-phosphatase, EC 3.1.3.25
   H2O + 1D-myo-Inositol 1-phosphate => Myo-Inositol + Phosphate  (cytosol)
   Genes: ECs3399

124. Undecaprenyl-diphosphatase
   H2O + Undecaprenyl diphosphate => H+ + Phosphate + Undecaprenyl phosphate  (cytosol)
   Genes: ECs0921 or ECs1851 or ECs3940

125. Undecaprenyl phosphate 4-amino-4-deoxy L-arabinose synthase
   Undecaprenyl phosphate + Uridine 5''-diphospho-{beta}-4-deoxy-4-amino-L-arabinose => Undecaprenyl phosphate-4-amino-4-deoxy-L-arabinose + UDP  (cytosol)
   Genes: ECs3142

126. Undecaprenyl-diphosphatase (periplasm)
   H2O + Undecaprenyl diphosphate => H+ + Phosphate + Undecaprenyl phosphate  (periplasm)
   Genes: ECs1851 or ECs3940 or ECs0921

127. GDP-4-dehydro-6-deoxy-D-mannose epimerase, EC 5
   GDP-4-dehydro-6-deoxy-D-mannose => GDP-4-oxo-L-fucose  (cytosol)
   Genes: ECs2857

128. GDP-4-oxo-L-fucose reductase, EC 1.1.1.271
   GDP-4-oxo-L-fucose + H+ + Nicotinamide adenine dinucleotide phosphate - reduced => GDP-L-fucose + Nicotinamide adenine dinucleotide phosphate  (cytosol)
   Genes: ECs2857

129. GDP-mannose mannosyl hydrolase
   GDP-D-mannose + H2O => GDP + H+ + D-Mannose  (cytosol)
   Genes: ECs2856

130. GDP-mannose phyrophosphatase, EC 3.6.1.-, 3.6.1.21
   GDP-D-mannose + H2O => GMP + 2 H+ + D-Mannose 1-phosphate  (cytosol)
   Genes: ECs3329

131. Mannose-1-phosphate guanylyltransferase (GDP), EC 2.7.7.22
   GDP + H+ + D-Mannose 1-phosphate => GDP-D-mannose + Phosphate  (cytosol)
   Genes: ECs2854

132. GDP-D-mannose dehydratase, EC 4.2.1.47
   GDP-D-mannose => GDP-4-dehydro-6-deoxy-D-mannose + H2O  (cytosol)
   Genes: ECs2858